SLC5A1 (Homo sapiens): relations recorded in HumanCyc
Pathway Commons derived these pairs by rule from the database's reactions. Any PMIDs belong to those reactions, and may not test the pair.

SLC5A1 catalyses a step that follows the step catalysed by ATP1A1 [PMID 1372904, 1415574, 2430951, 2477373, 2490366, 2559024 and 37 more]; ATP1A2 [PMID 1372904, 1415574, 2430951, 2477373, 2490366, 2559024 and 37 more]; ATP1A3 [PMID 1372904, 1415574, 2430951, 2477373, 2490366, 2559024 and 37 more]; ATP1A4 [PMID 1372904, 1415574, 2430951, 2477373, 2490366, 2559024 and 37 more]; ATP1B1 [PMID 1372904, 1415574, 2430951, 2477373, 2490366, 2559024 and 37 more]; ATP1B2 [PMID 1372904, 1415574, 2430951, 2477373, 2490366, 2559024 and 37 more]; ATP1B3 [PMID 1372904, 1415574, 2430951, 2477373, 2490366, 2559024 and 37 more]; FXYD2 [PMID 1415574, 2430951, 2477373, 2559024, 2838329, 8195156 and 19 more]; NKAIN1; NKAIN2; NKAIN3; NKAIN4; SLC24A2 [PMID 1372904, 2490366, 7537337, 7789985, 8063771, 8559252 and 16 more]; SLC24A3 [PMID 1372904, 2490366, 7537337, 7789985, 8063771, 8559252 and 16 more]; SLC24A4; SLC24A5; SLC8A1; SLC8A2 [PMID 1372904, 2484986, 2490366, 7537337, 7789985, 8063771 and 12 more].
SLC5A1 catalyses a step that precedes the step catalysed by ATP1A1 [PMID 1372904, 1415574, 2430951, 2477373, 2490366, 2559024 and 35 more]; ATP1A2 [PMID 1372904, 1415574, 2430951, 2477373, 2490366, 2559024 and 35 more]; ATP1A3 [PMID 1372904, 1415574, 2430951, 2477373, 2490366, 2559024 and 35 more]; ATP1A4 [PMID 1372904, 1415574, 2430951, 2477373, 2490366, 2559024 and 35 more]; ATP1B1 [PMID 1372904, 1415574, 2430951, 2477373, 2490366, 2559024 and 35 more]; ATP1B2 [PMID 1372904, 1415574, 2430951, 2477373, 2490366, 2559024 and 35 more]; ATP1B3 [PMID 1372904, 1415574, 2430951, 2477373, 2490366, 2559024 and 35 more]; FXYD2 [PMID 1415574, 2430951, 2477373, 2559024, 2838329, 8563765 and 17 more]; NKAIN1; NKAIN2; NKAIN3; NKAIN4; SLC24A2 [PMID 1372904, 2490366, 7537337, 7789985, 8063771, 8559252 and 16 more]; SLC24A3 [PMID 1372904, 2490366, 7537337, 7789985, 8063771, 8559252 and 16 more]; SLC24A4; SLC24A5 [PMID 1415574, 8563765, 11133510, 12590146, 12885248, 14614622 and 7 more]; SLC8A1; SLC8A2 [PMID 1372904, 2484986, 2490366, 7537337, 7789985, 8063771 and 12 more].
SLC5A1 controls transport of the chemical D-glucose; sodium(1+) [PMID 1415574, 8563765, 11133510, 12590146, 12885248, 14614622 and 4 more].